HIF‐1A is necessary for activation and tumour‐promotion effect of cancer‐associated fibroblasts in lung cancer
HIF‐1α is necessary for activation and tumour‐promotion effect of cancer‐associated fibroblasts in lung cancer. Yana Zhang, et al. J Cell Mol Med. 2021 Jun;25(12):5457-5469. PMC8184678, F6

The schematic diagram for the HIF‐1α promoting fibroblasts activation to drive the growth of LC. We propose a schematic diagram for the HIF‐1α promoting fibroblast activation to drive the growth of LC. First, the tumour CM, TGF‐β1 and hypoxia up‐regulate the HIF‐1α expression in fibroblasts, inducing the conversion of fibroblasts into CAFs. Second, the fibroblasts with high HIF‐1α expression secrete CCL5 by activating NF‐kB signaling pathway, thus promoting the tumour growth of LC

Candidate Mus musculus genes, from OCR of the figure and alias matching: Hif1a, Ccr5, Ccl5
